MNXR176731: pullulanase

Reaction: a large-branched glucan (MNXM12088) + H2O (WATER) = a long-linear alpha-D-glucan (MNXM7496)
Not balanced or not checked.
Compounds:
- a large-branched glucan (MNXM12088; metacycM:Large-branched-glucans)
- H2O (WATER; mnx:WATER), H2O, charge 0, SMILES [H]O[H]
- a long-linear alpha-D-glucan (MNXM7496; metacycM:Long-linear-glucans)
EC numbers: 3.2.1.41 (pullulanase)

The same reaction in each source database:
- ModelSEED rxn23743 (pullulanase; R-enzyme; RXN-1824.c; a-dextrin endo-1,6-a-glucosidase; alpha-dextrin endo-1,6-alpha-glucosidase; amylopectin 6-glucanohydrolase; bacterial debranching enzyme; debranching enzyme; limit dextrinase (erroneous); pullulan 6-alpha-glucanohydrolase; pullulan a-1,6-glucanohydrolase; pullulan alpha-1,6-glucanohydrolase): H2O + Large-branched-glucans = Long-linear-glucans
- ModelSEED rxn28260 (pullulanase; R-enzyme; RXN-1824.d; a-dextrin endo-1,6-a-glucosidase; alpha-dextrin endo-1,6-alpha-glucosidase; amylopectin 6-glucanohydrolase; bacterial debranching enzyme; debranching enzyme; limit dextrinase (erroneous); pullulan 6-alpha-glucanohydrolase; pullulan a-1,6-glucanohydrolase; pullulan alpha-1,6-glucanohydrolase): H2O + Large-branched-glucans = Long-linear-glucans
